Cd74 (MGI:MGI:96534)
GO-CAM causal activity model. Organism: Mus musculus.

Annotated activities:
- Cd74 acts causally upstream of or within protein-containing complex assembly [PMID 7985028]
- Cd74 acts causally upstream of or within positive regulation of T cell differentiation [PMID 7679955]
- Cd74 acts causally upstream of or within immunoglobulin mediated immune response [PMID 7679955]
- Cd74 acts causally upstream of or within defense response [PMID 8294875]
- Cd74 acts causally upstream of or within positive thymic T cell selection [PMID 8598040]
- Cd74 acts causally upstream of or within antigen processing and presentation [PMID 7985028]
- Cd74 acts causally upstream of or within intracellular protein transport [PMID 11754812]
- Cd74 acts causally upstream of or within negative thymic T cell selection [PMID 7679955]
- Cd74 acts causally upstream of or within negative regulation of T cell differentiation [PMID 7679955]
- Cd74 acts causally upstream of or within protein folding [PMID 7985028]
- Cd74 acts causally upstream of or within antigen processing and presentation of exogenous peptide antigen via MHC class II [PMID 8598040]
- Cd74 has protein binding; input Cd1d1; occurs in B cell [PMID 11754812]
- Cd74 has protein binding [PMID 7985028]
Other statements:
- Cd74 (located in Golgi apparatus) [PMID 11854359]
- Cd74 (located in endoplasmic reticulum) [PMID 11854359]
- Cd74 (located in external side of plasma membrane (part of T cell)) [PMID 19723499]
- Cd74 (located in external side of plasma membrane (part of blood; part of CD4-positive, alpha-beta T cell)) [PMID 15322158]
- Cd74 (located in external side of plasma membrane) [PMID 7679955]
- Cd74 (located in late endosome) [PMID 15294975]
- Cd74 (located in lysosome) [PMID 15294975]
- Cd74 (located in multivesicular body) [PMID 11854359]
- Cd74 (located in plasma membrane) [PMID 11854359]
- Cd74 (located in plasma membrane) [PMID 7679955]